Complex: TBX20-TLE1 repressor complex
Species: Homo sapiens
Database: CORUM
Functions: heart development; negative regulation of DNA-templated transcription
Cell line: HEK293 cells
Purification: anti tag coimmunoprecipitation
Reference: PMID 24024827

Subunits (2):
- TLE1 (TLE family member 1, transcriptional corepressor): Transducin-like enhancer protein 1
- TBX20 (T-box transcription factor 20): T-box transcription factor TBX20
